Ubiquinone biosynthesis in Aspergillus fumigatus (strain ATCC MYA-4609 / CBS 101355 / FGSC A1100 / Af293) (Neosartorya fumigata)

Class: Cofactor biosynthesis

Member: Ubiquinone biosynthesis protein coq4, mitochondrial, gene coq4, UniProt Q4WWM6, EC 4.1.1.130
  a 4-hydroxy-3-methoxy-5-(all-trans-polyprenyl)benzoate + H(+) = a 2-methoxy-6-(all-trans-polyprenyl)phenol + CO2 [RHEA:81179]
  Cofactors: Zn(2+)
  Location: Mitochondrion inner membrane; Peripheral membrane protein; Matrix side
  Function: Lyase that catalyzes the C1-decarboxylation of 4-hydroxy-3-methoxy-5-(all-trans-polyprenyl)benzoic acid into 2-methoxy-6-(all-trans-polyprenyl)phenol during ubiquinone biosynthesis.
  Evidence for the pathway: by sequence model
